MNXR159442: Lysophospholipase L1 2 acylglycerophosphoethanolamine n C181 periplasm

Reaction: glycerophosphatidylethanolamine (MNXM1364224) + vaccenic acid (MNXM739463) = 1-Oleoylglycerophosphoethanolamine (Delta 9) (MNXM9584) + H2O (WATER)
Mass and charge balanced.
Compounds:
- glycerophosphatidylethanolamine (MNXM1364224; chebi:52330), C5H14NO6P, charge 0, SMILES NCCOP(=O)(O)OCC(O)CO
- vaccenic acid (MNXM739463; chebi:36023), C18H34O2, charge 0, SMILES CCCCCCC=CCCCCCCCCCC(=O)O
- 1-Oleoylglycerophosphoethanolamine (Delta 9) (MNXM9584; biggM:peole_hs), C23H46NO7P, charge 0, SMILES CCCCCCCC/C=C/CCCCCCCC(=O)OCC(O)COP(=O)(O)OCCN
- H2O (WATER; mnx:WATER), H2O, charge 0, SMILES [H]O[H]

The same reaction in each source database:
- BiGG LPLIPAL1E181d11pp (Lysophospholipase L1 2 acylglycerophosphoethanolamine n C181 periplasm): Sn-Glycero-3-phosphoethanolamine + H+ + Vaccenic acid = 1-Acyl-sn-glycero-3-phosphoethanolamine (n-C18:1) + H2O H2O
